# SUN2
Organism: Homo sapiens
Identifier: Q9UH99
Protein name: SUN domain-containing protein 2

Regulation collected from pathway and interaction resources:
1. LMNA (Prelamin-A/C) activates SUN2 [HINT, IntAct, SIGNOR; PMID 19933576, 22555292, 33961781, 16380439]
2. ATR (Serine/threonine-protein kinase ATR) acts on SUN2 [HPRD, PhosphoSite, iPTMnet, phosphoELM; PMID 12239280]
3. Signalling regulators without a cited paper, each acts on SUN2: PRKACA [HPRD, PhosphoSite, iPTMnet, phosphoELM]; PRKX, PRKY [HPRD, PhosphoSite, phosphoELM]
4. Phosphorylation at Ser12 by PRKACA [HPRD, PhosphoSite, phosphoELM]; ATR [HPRD, PhosphoSite, phosphoELM]; PRKX [HPRD, PhosphoSite, phosphoELM]; PRKY [HPRD, PhosphoSite, phosphoELM]
5. Phosphorylation at Ser54 by PRKACA [HPRD, PhosphoSite, phosphoELM]; PRKX [HPRD, PhosphoSite, phosphoELM]; PRKY [HPRD, PhosphoSite, phosphoELM]
6. Phosphorylation at Ser116 by PRKACA [HPRD, PhosphoSite, phosphoELM]; PRKX [HPRD, PhosphoSite, phosphoELM]; PRKY [HPRD, PhosphoSite, phosphoELM]
7. Binding partners, no direction known: EMD [HINT, IntAct; PMID 19933576, 30833792]; KASH5 [HINT, IntAct; PMID 33058875, 33393904]; RAB5C [HINT, IntAct, SPIKE; PMID 17353931, 26496610, 33961781]; SUN2 [HINT, IntAct, Lit-BM-17; PMID 22632968, 33058875]; SYNE1 [HINT, IntAct, Lit-BM-17; PMID 22632968, 33058875, 33393904]; SYNE2 [HINT, IntAct, Lit-BM-17; PMID 22555292, 22632968, 22945352, 30833792, 33058875]; SYNE4 [HINT, IntAct; PMID 33058875, 33393904]

Intercellular roles and location: intracellular, transmembrane